EC 1.4.1.23: valine dehydrogenase (NAD(+))

Class: Oxidoreductases (EC 1.-.-.-) > Acting on the CH-NH2 group of donors (EC 1.4.-.-) > With NAD(+) or NADP(+) as acceptor (EC 1.4.1.-)
Reaction catalysed:
- L-valine + NAD(+) + H2O = 3-methyl-2-oxobutanoate + NH4(+) + NADH + H(+)
Rhea reactions: L-valine + NAD(+) + H2O = 3-methyl-2-oxobutanoate + NH4(+) + NADH + H(+) (RHEA:30763)
Comments:
- The enzyme from Streptomyces spp. has no activity with NADP(+) (cf. EC 1.4.1.8).
Pathways recorded on its proteins:
- Amino-acid degradation; L-valine degradation (5)

Swiss-Prot proteins (5 in 5 organisms):
- Streptomyces albus (strain ATCC 21838 / DSM 41398 / FERM P-419 / JCM 4703 / NBRC 107858): vdh (O69056)
- Streptomyces ambofaciens: vdh (P42709)
- Streptomyces coelicolor (strain ATCC BAA-471 / A3(2) / M145): vdh (Q06539)
- Streptomyces fradiae (Streptomyces roseoflavus): vdh (P40176)
- Streptomyces virginiae (Streptomyces cinnamonensis): vdh (Q53872)
